# ANXA2R
Organism: Homo sapiens
Identifier: Q3ZCQ2
Protein name: Annexin-2 receptor

Regulation collected from pathway and interaction resources:
AR (Androgen receptor) regulates transcription of ANXA2R [HTRIdb; PMID 20610535]
FOXP3 (Forkhead box protein P3) regulates transcription of ANXA2R [HTRIdb; PMID 20554955]
HIF1A (Hypoxia-inducible factor 1-alpha) regulates transcription of ANXA2R [HTRIdb; PMID 19828020]

Intercellular roles and location: intracellular, transmembrane